Signaling by Podocalyxin-like protein
Organism: Homo sapiens
Source: CellPhoneDB v5

Ligand -> receptor pairs (+ joins subunits):
PODXL -> SELL (receptor-receptor; PMID 22814396)
POMC -> MC1R (ligand-receptor)
PODXL2 -> SELL (ligand-receptor)
PODXL2 -> SELP (ligand-receptor)
PODXL2 -> SELE (ligand-receptor)

Ligand-side genes: PODXL (Podocalyxin); PODXL2 (Podocalyxin-like protein 2); POMC (Pro-opiomelanocortin)
Receptor genes: MC1R (Melanocyte-stimulating hormone receptor); SELE (E-selectin); SELL (L-selectin); SELP (P-selectin)